Possible Homo sapiens genes, matched automatically to the figure's text: IL17RC, IL17RB, IL17RE, IL25, TRAF3, TRAF6, USP25, TRAF4, TAB3, TRAF2, EBP

Caption: Illustrates the IL‐17 family members, their receptor complexes, and the downstream signaling pathways involved in lipid metabolism. The IL‐17 cytokine family consists of six members (IL‐17A to IL‐17F). Among them, IL‐17A and IL‐17F primarily signal through a heterodimeric receptor complex composed of IL‐17RA and IL‐17RC. Upon ligand binding, the adaptor protein ACT1, which interacts with the SEFIR domain interactions, initiating the activation of downstream signaling cascades, including the NF‐κB, MAPK (ERK, JNK, and p38), and STAT3 pathways. These signaling pathways regulate the transcription of genes involved in fatty acid synthesis, triglyceride metabolism, cholesterol homeostasis, and inflammatory responses. Abbreviations: A20, TNFAIP3 (tumor necrosis factor alpha‐induced protein 3); ACT1, NF‐κB activator 1; AP‐1, activator protein 1; C/EBP, CCAAT/enhancer‐binding protein; ERK, extracellular signal‐regulated kinase; HSP90, heat shock protein 90; IKK, IκB kinase; IκBα, inhibitor of NF‐κB alpha; IL‐17, interleukin‐17; IL‐17RA/RC, interleukin‐17 receptor A/C; JNK, c‐Jun N‐terminal kinase; MAPK, mitogen‐activated protein kinase; SEFIR, SEF/IL‐17 receptor domain; TAB1/2/3, TAK1‐binding protein 1/2/3; TAK1, transforming growth factor‐β‐activated kinase 1; TPL2, tumor progression locus 2; TRAF, tumor necrosis factor receptor‐associated factor; USP25, ubiquitin‐specific peptidase 25
Paper: Targeting IL‐17 Presents a Promising Strategy for Treating Diseases Related to the Dysregulation of Lipid Homeostasis. Chen Zhang, et al. Mediators Inflamm. 2026;2026(NA). PMC13239054, F1
Pathway figure: Illustrates the IL‐17 family members, their receptor complexes, and the downstream signaling pathways involved in lipid metabolism
